Relations of Homo sapiens REEP4 in Comparative Toxicogenomics Database, through Pathway Commons

REEP4 is affected by FR900359 [PMID 37730182]; Lactic Acid [PMID 30851411]; N(alpha)-methyl-L-tryptophan [PMID 31054353]; Resveratrol [PMID 19167446]; aflatoxin B1 [PMID 20106945, 30157460]; all-trans-retinoic acid [PMID 23724009, 33167477]; aristolochic acid A [PMID 33212167]; atrazine [PMID 22378314]; benzo[a]pyrene [PMID 27901495]; benzo[e]pyrene [PMID 30157460]; bisphenol A [PMID 29275510, 30816183, 32528016]; cadmium atom [PMID 35301059]; caffeine [PMID 35688186]; cisplatin [PMID 27392435]; coumestrol [PMID 19167446]; cyclosporin A [PMID 20106945]; doxorubicin [PMID 29803840]; hydralazine [PMID 17183730]; hydrogen peroxide [PMID 23410634]; menadione [PMID 23410634]; methapyrilene [PMID 30157460]; paracetamol [PMID 22230336, 33387578]; perfluorooctanoic acid [PMID 26879310]; sulforaphane [PMID 31838189]; tert-butyl hydroperoxide [PMID 23410634].
REEP4 is affected by testosterone [PMID 33359661]; valproic acid [PMID 17183730, 17963808, 25979313, 29154799].